Type: synthetic organic

Targets:
1. Janus kinase 1 [JAK1] (inhibitor, inhibition; pIC50 8.0; human)
2. Janus kinase 2 [JAK2] (inhibitor, inhibition; pIC50 6.0-7.0; human)

Ligand: girocitinib